Reactions and enzymes of one metabolic pathway
- beta-alanine—2-oxoglutarate transaminase (EC 2.6.1.120); 4-aminobutyrate-2-oxoglutarate transaminase (EC 2.6.1.19) [Homo sapiens ABAT; Mus musculus Abat; Saccharomyces cerevisiae S288C UGA1; Escherichia coli K-12 gabT, puuE; Bacillus subtilis subsp. subtilis str. 168 gabT]; alanine transaminase (EC 2.6.1.2) [Homo sapiens GPT, GPT2; Mus musculus Gpt, Gpt2; Saccharomyces cerevisiae S288C ALT1; Escherichia coli K-12 alaA, alaC; Arabidopsis thaliana ALAAT1, ALAAT2, GGAT1, GGAT2]; 5-aminovalerate transaminase (EC 2.6.1.48) [Escherichia coli K-12 gabT]: 5-aminopentanoate + 2-oxoglutarate = 5-oxopentanoate + L-glutamate
   note: natural substrates
   ids: KEGG R02274; MetaCyc VAGL-RXN; BRENDA BR47695
- ornithine decarboxylase (EC 4.1.1.17) [Homo sapiens ODC1; Mus musculus Odc1; Saccharomyces cerevisiae S288C SPE1; Escherichia coli K-12 speC, speF]; lysine decarboxylase (EC 4.1.1.18) [Escherichia coli K-12 ldcC, cadA]; arginine decarboxylase (EC 4.1.1.19) [Escherichia coli K-12 adiA, speA; Arabidopsis thaliana ADC1, ADC2; Bacillus subtilis subsp. subtilis str. 168 speA]; adenosylmethionine decarboxylase (EC 4.1.1.50) [Homo sapiens AMD1; Mus musculus Amd1, Amd2; Saccharomyces cerevisiae S288C SPE2; Escherichia coli K-12 speD; Arabidopsis thaliana SAMDC1, SAMDC2, SAMDC3, SAMDC4; Bacillus subtilis subsp. subtilis str. 168 speH]; diaminobutyrate decarboxylase (EC 4.1.1.86); lysine/ornithine carboxy-lyase (EC 4.1.1.B12): L-lysine = cadaverine + CO2
   note: natural substrates
   ids: KEGG R00462; MetaCyc LYSDECARBOX-RXN; SABIO-RK 899; BRENDA BR6435
- aminobutyraldehyde dehydrogenase (EC 1.2.1.19) [Homo sapiens ALDH1A1, ALDH9A1, ALDH2; Mus musculus Aldh1a1, Aldh9a1, Aldh2; Escherichia coli K-12 patD, puuC; Arabidopsis thaliana ALDH10A8, ALDH10A9]; aldehyde dehydrogenase (NAD+) (EC 1.2.1.3) [Homo sapiens ALDH1A1, ALDH1B1, ALDH3A2, ALDH3B2, ALDH7A1, ALDH9A1, ALDH2; Mus musculus Aldh1a1, Aldh1a7, Aldh1b1, Aldh3a2, Aldh3b2, Aldh3b3, Aldh7a1, Aldh9a1, Aldh2; Saccharomyces cerevisiae S288C ALD2, ALD3, HFD1; Arabidopsis thaliana ALDH22A1, ALDH2B4, ALDH2B7, ALDH2C4, ALDH3F1, ALDH3H1, ALDH3I1, ALDH7B4; Bacillus subtilis subsp. subtilis str. 168 ywdH, aldX, dhaS, aldY]: 5-aminovaleraldehyde + NAD+ + H2O = 5-aminovalerate + NADH + H+
   note: natural substrates
   ids: MetaCyc RXN0-7318; SABIO-RK 13011; BRENDA BS189118
- (S)-2-hydroxyglutarate dehydrogenase (EC 1.1.5.13) [Escherichia coli K-12 lhgD]: (S)-2-hydroxyglutarate + electron-transfer quinone = 2-oxoglutarate + electron-transfer quinol
   note: natural substrates
   ids: MetaCyc RXN0-7319
-  (EC 1.2.1); glutarate-semialdehyde dehydrogenase (EC 1.2.1.20): 5-oxopentanoate + NADP+ + H2O = glutarate + NADPH + H+
   note: natural substrates
   ids: MetaCyc RXN-8182; BRENDA BR29392
- 4-aminobutyrate-2-oxoglutarate transaminase (EC 2.6.1.19) [Homo sapiens ABAT; Mus musculus Abat; Saccharomyces cerevisiae S288C UGA1; Escherichia coli K-12 gabT, puuE; Bacillus subtilis subsp. subtilis str. 168 gabT]; diamine transaminase (EC 2.6.1.29) [Escherichia coli K-12 patA]; putrescine-2-oxoglutarate transaminase (EC 2.6.1.82) [Escherichia coli K-12 patA]: cadaverine + 2-oxoglutarate = 5-aminopentanal + L-glutamate
   note: natural substrates
   ids: MetaCyc RXN0-7317; BRENDA BS356455
- glutarate dioxygenase (EC 1.14.11.64) [Escherichia coli K-12 glaH]: glutarate + 2-oxoglutarate + O2 = (S)-2-hydroxyglutarate + succinate + CO2
   note: natural substrates
   ids: MetaCyc RXN0-7316; BRENDA BR52788
Gene names in square brackets are Swiss-Prot proteins with that EC number.

Pathway: L-lysine degradation I (MetaCyc pathway; reactions matched in BKMS-react)